MNXR103623: RE2140

Reaction: N-retinylidene-N-retinylethanolamine (MNXM114152) = Iso-A2E(9-cis) (MNXM729786)
Mass and charge balanced.
Compounds:
- N-retinylidene-N-retinylethanolamine (MNXM114152; chebi:71980), C42H58NO, charge 1, SMILES CC1=C(/C=C/C(C)=C/C=C/C2=CC=[N+](CCO)C(/C=C(C)/C=C/C=C(C)/C=C/C3=C(C)CCCC3(C)C)=C2)C(C)(C)CCC1
- Iso-A2E(9-cis) (MNXM729786; biggM:CE5754), C42H58NO, charge 1, SMILES CC1=C(C=C/C(C)=C\C=CC2=CC(/C=C(C)/C=C/C=C(\C)C=CC3=C(C)CCCC3(C)C)=[N+](CCO)C=C2)C(C)(C)CCC1

The same reaction in each source database:
- BiGG RE2140C (RE2140): Iso-A2E(9-cis) = N-retinylidene-N-retinylethanolamine
- VMH RE2141C: N-retinylidene-N-retinylethanolamine => iso-A2E(9,13-di-cis)
